Organism: Vibrio atlanticus (strain LGP32) (Vibrio splendidus (strain Mel32))

Sub-pathway: GMP from guanine
Step 1 of 1: Xanthine-guanine phosphoribosyltransferase, gene gpt (VS_2420), UniProt B7VJB5, EC 2.4.2.-, 2.4.2.22
  guanine + 5-phospho-alpha-D-ribose 1-diphosphate => GMP + diphosphate [RHEA:25424]
  xanthine + 5-phospho-alpha-D-ribose 1-diphosphate => XMP + diphosphate [RHEA:10800]
  hypoxanthine + 5-phospho-alpha-D-ribose 1-diphosphate => IMP + diphosphate [RHEA:17973]
  Cofactors: Mg(2+)
  Location: Cell inner membrane; Peripheral membrane protein
  Function: Purine salvage pathway enzyme that catalyzes the transfer of the ribosyl-5-phosphate group from 5-phospho-alpha-D-ribose 1-diphosphate (PRPP) to the N9 position of the 6-oxopurines guanine and xanthine to form the corresponding ribonucleotides GMP (guanosine 5'-monophosphate) and XMP (xanthosine 5'-monophosphate), with the release of PPi. To a lesser extent, also acts on hypoxanthine.
  Evidence for the pathway: by sequence model

Pathway: GMP biosynthesis via salvage pathway (purine metabolism) in Vibrio atlanticus (strain LGP32) (Vibrio splendidus (strain Mel32)).
